MNXR105349: Aldehyde oxidase Tyrosine metabolism

Reaction: H(+) + H2O2 + 2,5-dihydroxybenzoate = 2,5-dihydroxybenzaldehyde + O2 + H2O
Mass and charge balanced.
Compounds:
- H(+) (MNXM1; mnx:PROTON), H, charge 1, SMILES [H+]
- H2O2 (MNXM732620; chebi:16240), H2O2, charge 0, SMILES [H]OO[H]
- 2,5-dihydroxybenzoate (MNXM850; chebi:58044), C7H5O4, charge -1, SMILES O=C([O-])C1=C(O)C=CC(O)=C1
- 2,5-dihydroxybenzaldehyde (MNXM4270; chebi:28508), C7H6O3, charge 0, SMILES O=CC1=CC(O)=CC=C1O
- O2 (MNXM735438; chebi:15379), O2, charge 0, SMILES O=O
- H2O (WATER; mnx:WATER), H2O, charge 0, SMILES [H]O[H]
EC numbers: 1.2.1.29 (aryl-aldehyde dehydrogenase); 1.2.3.1 (aldehyde oxidase)

The same reaction in each source database:
- BiGG r0559 (Aldehyde oxidase Tyrosine metabolism): H+ + Hydrogen peroxide + 2,5-dihydroxybenzoate = H2O H2O + O2 O2 + Gentisate aldehyde
- KEGG R02657: 2,5-Dihydroxybenzoate + Hydrogen peroxide <=> Gentisate aldehyde + Oxygen + H2O
- ModelSEED rxn01920 (R02657): H2O2 + H+ + Gentisate = H2O + O2 + Gentisate aldehyde
- VMH r0559: Hydrogen peroxide + h + 2,5-dihydroxybenzoate => Water + O2 + Gentisate aldehyde
